Inferred role of ACSL1 in sepsis
Long-Chain Acyl-CoA Synthetase 1 Role in Sepsis and Immunity: Perspectives From a Parallel Review of Public Transcriptome Datasets and of the Literature. Jessica Roelands, et al. Front Immunol. 2019;10:2410. PMC6813721, F7

Inferred role of ACSL1 in sepsis. The experimental context in which the increase in ACSL1 expression was initially observed is represented in the panel above (GSE49755). Open questions include: #1 What are the factors in the plasma of septic patients that induce ACSL1 expression in neutrophils? #2 Which signaling pathway is involved in regulation of ACSL1 following plasma exposure? #3 What is the role of ACSL1 in sepsis? Regarding question #1 (arrows down): briefly as suggested by the data presented on ACSL1 is induced in blood by a wide range of pathogen-derived factors and ACSL4 by a narrower range of factors (putatively attributed to the flagellated bacteria TLR5 agonist, flagellin). Regarding question #2 (oblique arrow): ACSL1 is known to contribute to the activation of inflammasomes in macrophages, which in turn leads to release of proinflammatory factors (). Based on differential and co-expression analyses we infer that it might also be the case of ACSL4, for instance during responses to infection caused by flagellated bacteria. We also infer that ACSL-mediated inflammasome activation operates in neutrophils and also in the context of sepsis, which are also points that remain to be established. Neutrophil contribution to the cytokine storm observed during sepsis and subsequent immunopathology is well-documented. We thus assume that upregulation of ACSL1 observed during sepsis is of potential clinical relevance. An assertion that is supported by differential levels of induction observed following exposure to plasma of subject who recovered vs. those who died ().

Possible Homo sapiens genes, matched automatically to the figure's text: ACSL1, TNF, IFNG, ACSL4
Possible Mus musculus genes, matched automatically to the figure's text: Acsl1, Tnf, Ifng, Acsl4
